Organism: Erwinia carotovora subsp. atroseptica SCRI1043
Source: RegPrecise 3
Regulator type: RNA regulatory element
Size: 1 genes in 1 operons
Method: comparative genomics reconstruction; positions are relative to the first gene's start codon

Regulated operons:
Operon yicG
  Element: TCCGCTCCTCGCAGG... at -249 (score 40); ATTGAAGCCAACTGG... at -118 (score 54.3)
  yicG (ECA2334): Putative inner membrane protein

Regulon: Glycine regulon
Biological process: Glycine metabolism
Effector: Glycine
Regulator family: RF00504
Regulog: Glycine - Enterobacteriales
